Organism: Homo sapiens
Source: DisGeNet, disease

Members (13):
GABRA1, GABRG2, PCDH19, PMP22, POMC, RAPGEF2, SAMD12, SCN1A, SCN1B, SCN2A, SCN9A, STXBP1, TNRC6A

Category: Infantile Severe Myoclonic Epilepsy